# Lopinavir Action Pathway (SMP0125939, PW127511)

Organism: Homo sapiens
Category: Metabolite Pathway / Drug Action

## Summary
Lopinavir is an antiretroviral HIV-1 protease inhibitor used in combination with ritonavir to treat human immunodeficiency virus (HIV) infection. Lopinavir is marketed and administered exclusively in combination with ritonavir. This combination is necessary due to lopinavir's poor oral bioavailability and extensive biotransformation. The HIV virus binds and penetrates the host cell. Viral RNA is transcribed into viral DNA via reverse transcriptase. Viral DNA enters the host nucleus and is integrated into the host DNA via integrase. The DNA is then transcribed, creating viral mRNA. Viral mRNA is translater into the gag-pol polyprotein. HIV protease is synthesized as part of the Gag-pol polyprotein, where Gag encodes for the capsid and matrix protein to form the outer protein shell, and Pol encodes for the reverse transcriptase and integrase protein to synthesize and incorporate its genome into host cells. HIV-1 protease cleaves the Gag-pol polyprotein into 66 molecular species, including HIV-1 protease, integrase, and reverse transcriptase. Lopinavir inhibits HIV-1 protease. This inhibition prevents the HIV virion from fully maturing and becoming infective. Using the lipid bilayer of the host cell, a virus is formed and released. The inhibition of HIV-1 protease prevents the necessary molecular species from forming, therefore preventing maturation and activation of viral particles. This forms immature, non-infectious viral particles, therefore, Lopinavir prevents the virus from reproducing.

## Compounds and other labels in the diagram
Darunavir; Inhibition; Lopinavir; Magnesium; Protein; Reverse Transcriptase

## References
PMID 23754941, PMID 34861941, PMID 21953914, PMID 22762019, PMID 9835517, PMID 9884314, PMID 17854027, PMID 11151088, PMID 29126136